Relations between molecules in a Homo sapiens pathway from PANTHER.
Pathway Commons derived these pairs by rule from the database's reactions. Any PMIDs belong to those reactions, and may not test the pair.

- 1D-myo-inositol 1,4,5-trisphosphate affects ITPR1 [PMID 13678960, 15343367, 33408296]; ITPR2; ITPR3 [PMID 13678960, 15343367].
- diglyceride affects CHUK, IKBKB [PMID 8638164, 9744859, 10094049, 10606001, 10807933, 10838074 and 18 more]; PRKCB [PMID 13678960]; PRKCD [PMID 11399424, 11749377, 13678960, 16216232, 16678913].
- calcium(2+) affects CALM1; PPP3CA [PMID 8524402, 8631904, 9660947, 11015619, 11123943, 14681455 and 9 more]; PPP3CB [PMID 8631904, 9660947, 11015619, 11123943, 14681455, 15757646 and 5 more].
- GTP(4-) affects MAP3K2, MAP3K3.
- BLNK changes the state of HRAS [PMID 1319997, 1379346, 1708307, 2558572, 3144974, 7637786 and 51 more]; ITPR1 [PMID 1374290, 1376928, 1599430, 1705565, 2011584, 2841328 and 5 more]; NRAS [PMID 1319997, 1379346, 1708307, 2558572, 3144974, 8125934 and 31 more]; PRKCB [PMID 1319997, 1374290, 1376928, 1599430, 1705565, 1708307 and 39 more]; RAC1, RAC2.
- BTK changes the state of HRAS [PMID 1319997, 1379346, 1708307, 2558572, 3144974, 7637786 and 51 more]; ITPR1 [PMID 1374290, 1376928, 1599430, 1705565, 2011584, 2841328 and 10 more]; NRAS [PMID 1319997, 1379346, 1708307, 2558572, 3144974, 8125934 and 31 more]; PRKCB [PMID 1319997, 1374290, 1376928, 1599430, 1705565, 1708307 and 45 more].
- CALM1 changes the state of PPP3CA, PPP3CB.
- Each of CD79A, CD79B changes the state of BLNK [PMID 9341187, 9697839, 9705962, 11071869, 11449366, 11909947 and 3 more].
- CHUK changes the state of NFKBIA [PMID 7479976, 7739562, 7796813, 7878466, 8550590, 8601309 and 145 more].
- GRB2 changes the state of HRAS [PMID 1371879, 1377053, 1379346, 1460037, 1532814, 1549362 and 247 more]; ITPR1 [PMID 1374290, 1376928, 1599430, 1705565, 2011584, 2841328 and 10 more]; NRAS [PMID 1371879, 1377053, 1379346, 1460037, 1532814, 1569084 and 142 more]; PRKCB [PMID 1334462, 1374290, 1376928, 1599430, 1705565, 2011584 and 23 more].
- IKBKB changes the state of NFKBIA [PMID 7479976, 7739562, 7796813, 7878466, 8550590, 8601309 and 151 more].
- LYN changes the state of BLNK [PMID 1374684, 1381348, 2466336, 2833705, 7543144, 7624799 and 124 more]; BTK [PMID 1374684, 1381348, 2466336, 2833705, 7518558, 7543144 and 185 more]; CD79A [PMID 1374684, 1381348, 1702903, 2466336, 2833705, 7524079 and 137 more]; CD79B [PMID 1374684, 1381348, 1702903, 2466336, 2833705, 7524079 and 136 more].
- MAP2K1 changes the state of MAPK1 [PMID 1330321, 1381507, 3287375, 7559390, 7651428, 7898932 and 983 more]; MAPK3 [PMID 1330321, 1381507, 1835084, 3287375, 7535768, 7559390 and 1109 more].
- MAP2K2 changes the state of MAPK1 [PMID 1330321, 1381507, 3287375, 7559390, 7651428, 7898932 and 154 more]; MAPK3 [PMID 1330321, 1381507, 1835084, 3287375, 7535768, 7559390 and 1099 more].
- MAPK1 changes the state of FOS [PMID 7588633, 7816602, 10617617, 11739397, 12134156, 12972619 and 13 more]; JUN [PMID 1496019, 1922387, 7600582, 7737130, 7744008, 7992057 and 167 more].
- MAPK10 changes the state of JUN [PMID 7600582, 7992057, 9184210, 9305638, 9315636, 9407028 and 28 more].
- Each of MAPK11, MAPK12, MAPK13 changes the state of FOS, JUN.
- MAPK14 changes the state of FOS; JUN [PMID 7600582, 7992057, 9184210, 9305638, 9315636, 9407028 and 11 more].
- MAPK3 changes the state of FOS [PMID 7588633, 7816602, 10617617, 11739397, 12134156, 12972619 and 14 more]; JUN [PMID 1496019, 1922387, 7600582, 7737130, 7744008, 7992057 and 167 more].
- MAPK8 changes the state of JUN [PMID 1496019, 1922387, 7600582, 7652575, 7737130, 7744008 and 198 more].
- MAPK9 changes the state of JUN [PMID 1496019, 1922387, 7486667, 7600582, 7737130, 7744008 and 178 more].
- Each of PLCB1, PLCB2, PLCB3 changes the state of ITPR1 [PMID 1333955, 1374290, 1376928, 1599430, 1644792, 1705565 and 26 more]; PRKCB [PMID 1319997, 1333955, 1374290, 1376928, 1599430, 1644792 and 60 more].
- PLCB4 changes the state of ITPR1 [PMID 1333955, 1644792, 2550068, 2841328, 7612269, 7890667 and 18 more]; PRKCB [PMID 1333955, 1644792, 2550068, 2841328, 7612269, 7890667 and 24 more].
- Each of PLCD1, PLCE1, PLCZ1 changes the state of ITPR1 [PMID 1333955, 1644792, 2550068, 2841328, 7890667, 8407970 and 14 more]; PRKCB [PMID 1333955, 1644792, 2550068, 2841328, 7890667, 8387275 and 19 more].
- PLCD4 changes the state of ITPR1 [PMID 11413485, 15037625, 15140260, 17429043]; PRKCB.
- PLCG1 changes the state of ITPR1 [PMID 1333955, 1644792, 2550068, 2841328, 7612269, 7890667 and 18 more]; PRKCB [PMID 1319997, 1333955, 1644792, 1708307, 2550068, 2558572 and 54 more].
- PLCG2 changes the state of HRAS [PMID 1319997, 1379346, 1708307, 2558572, 3144974, 7637786 and 51 more]; ITPR1 [PMID 1333955, 1374290, 1376928, 1599430, 1644792, 1705565 and 26 more]; NRAS [PMID 1319997, 1379346, 1708307, 2558572, 3144974, 8125934 and 31 more]; PRKCB [PMID 1319997, 1333955, 1334462, 1374290, 1376928, 1599430 and 63 more].
- PLCL1 changes the state of ITPR1, PRKCB.
- PRKCB changes the state of CHUK, IKBKB [PMID 8614802, 10433815, 11120819, 11175263, 11244088, 11487608 and 7 more].
- PRKCD changes the state of CHUK, IKBKB.
- Each of RAC1, RAC2 changes the state of MAP3K2, MAP3K3.
- SOS1 changes the state of HRAS [PMID 1371879, 1377053, 1379346, 1460037, 1532814, 1549362 and 261 more]; ITPR1 [PMID 1374290, 1376928, 1599430, 1705565, 2011584, 2841328 and 10 more]; NRAS [PMID 1371879, 1377053, 1460037, 1532814, 1569084, 1604323 and 150 more]; PRKCB [PMID 1374290, 1376928, 1599430, 1705565, 2011584, 2841328 and 16 more].
- SOS2 changes the state of HRAS [PMID 7513258, 7629138, 7731718, 8387483, 8479541, 8490966 and 25 more]; ITPR1, PRKCB; NRAS [PMID 10446041, 11399424, 12461567, 15082862, 15110798, 15179030 and 10 more].
- SYK changes the state of BLNK [PMID 9341187, 9697839, 9705962, 11071869, 11449366, 11909947 and 9 more].
- VAV1 changes the state of RAC1 [PMID 1372019, 1374684, 1381348, 1652056, 2466336, 2833705 and 385 more]; RAC2 [PMID 7479768, 8990121, 9032261, 10395678, 10847683, 11704860 and 21 more].
- VAV2 changes the state of RAC1 [PMID 7479768, 7627555, 7721814, 7753201, 7980444, 8276860 and 234 more]; RAC2 [PMID 7479768, 8990121, 9032261, 10847683, 11704860, 11919634 and 20 more].
- VAV3 changes the state of RAC1 [PMID 7479768, 7627555, 7721814, 7753201, 7980444, 8276860 and 223 more]; RAC2 [PMID 7479768, 8990121, 9032261, 10847683, 11704860, 11919634 and 20 more].
- Each of BTK, CD79A, CD79B controls phosphorylation of BLNK.
- CHUK controls phosphorylation of NFKBIA [PMID 7479976, 7739562, 7796813, 7878466, 8550590, 8601309 and 138 more]; NFKBIL1.
- IKBKB controls phosphorylation of NFKBIA [PMID 7479976, 7739562, 7796813, 7878466, 8550590, 8601309 and 144 more]; NFKBIL1.
- LYN controls phosphorylation of BLNK; BTK [PMID 7518558, 8629002, 8630736, 8947047, 9188445, 9326643 and 51 more]; CD22 [PMID 1279802, 9480991, 9547345, 9586639, 9601638, 15364057]; CD79A [PMID 1702903, 7524079, 7592958, 7688784, 7927516, 8306975 and 3 more]; CD79B [PMID 1702903, 7524079, 7592958, 7688784, 7927516, 8306975 and 2 more].
- MAP2K1 controls phosphorylation of MAPK1 [PMID 1330321, 1381507, 7559390, 7651428, 7898932, 7992057 and 938 more]; MAPK3 [PMID 1330321, 1381507, 1835084, 7535768, 7559390, 7651428 and 1060 more].
- MAP2K2 controls phosphorylation of MAPK1 [PMID 1330321, 1381507, 7559390, 7651428, 7898932, 7992057 and 110 more]; MAPK3 [PMID 1330321, 1381507, 1835084, 7535768, 7559390, 7651428 and 1059 more].
- Each of MAP3K2, MAP3K3 controls phosphorylation of MAPK10, MAPK8, MAPK9.
- MAPK10 controls phosphorylation of JUN [PMID 7600582, 7992057, 9184210, 9305638, 9315636, 9407028 and 28 more].
- MAPK8 controls phosphorylation of JUN [PMID 1496019, 1922387, 7600582, 7652575, 7737130, 7744008 and 188 more].
- MAPK9 controls phosphorylation of JUN [PMID 1496019, 1922387, 7486667, 7600582, 7737130, 7744008 and 178 more].
- PRKCB controls phosphorylation of CHUK, IKBKB [PMID 12070292].
- PRKCD controls phosphorylation of CHUK, IKBKB.
- PTPRC controls phosphorylation of LYN [PMID 7499277].
- SYK controls phosphorylation of BLNK [PMID 9697839, 12456653, 15219998, 21394647, 24667141, 36409827 and 2 more].
- 1-phosphatidyl-1D-myo-inositol 4,5-bisphosphate is consumed under control of BLNK, BTK, GRB2, SOS1, SOS2; PLCB1 [PMID 11672421, 11752597, 15219998, 15343367, 17376402]; PLCB2 [PMID 1644792, 11672421, 11752597, 15219998, 15343367, 17376402]; PLCB3, PLCB4 [PMID 1644792, 2167438, 7607669, 7612006, 7633416, 7789993 and 21 more]; PLCD1 [PMID 1644792, 2167438, 7607669, 7612006, 7633416, 7789993 and 17 more]; PLCD4, PLCE1, PLCL1, PLCZ1 [PMID 1644792, 2167438, 7607669, 7612006, 7633416, 7789993 and 16 more]; PLCG1 [PMID 1644792, 2167438, 7486687, 7607669, 7612006, 7633416 and 27 more]; PLCG2 [PMID 1644792, 2167438, 7607669, 7612006, 7633416, 7789993 and 26 more].
- 1-phosphatidyl-1D-myo-inositol 4,5-bisphosphate is used to produce 1D-myo-inositol 1,4,5-trisphosphate [PMID 7486687, 10579907, 11399424, 11672421, 11752597, 13678960 and 5 more]; diglyceride [PMID 1644792, 2167438, 7486687, 7607669, 7612006, 7633416 and 28 more].
- BLNK controls production of 1D-myo-inositol 1,4,5-trisphosphate [PMID 1319997, 1708307, 2558572, 3144974, 8125934, 8316840 and 20 more]; diglyceride.
- BTK controls production of 1D-myo-inositol 1,4,5-trisphosphate [PMID 1319997, 1708307, 2558572, 3144974, 8125934, 8316840 and 20 more]; diglyceride [PMID 7612269, 8034732, 11048639, 11118617, 11395409].
- GRB2 controls production of 1D-myo-inositol 1,4,5-trisphosphate; diglyceride [PMID 1334462, 2196173, 7612269, 8034732, 11048639, 11118617 and 2 more].
- Each of PLCB1, PLCB2 controls production of 1D-myo-inositol 1,4,5-trisphosphate [PMID 1319997, 1328213, 1708307, 2558572, 3144974, 7683662 and 35 more]; diglyceride [PMID 7612269, 8034732, 11048639, 11118617, 11395409, 11672421 and 4 more].
- PLCB3 controls production of 1D-myo-inositol 1,4,5-trisphosphate [PMID 1319997, 1328213, 1708307, 2558572, 3144974, 7683662 and 35 more]; diglyceride [PMID 1644792, 2167438, 7607669, 7612006, 7612269, 7633416 and 25 more].
- PLCB4 controls production of 1D-myo-inositol 1,4,5-trisphosphate [PMID 11672421, 11752597, 15219998, 15343367, 17376402]; diglyceride [PMID 1644792, 2167438, 7607669, 7612006, 7612269, 7633416 and 25 more].
- Each of PLCD1, PLCD4, PLCE1, PLCL1, PLCZ1 controls production of 1D-myo-inositol 1,4,5-trisphosphate; diglyceride [PMID 1644792, 2167438, 7607669, 7612006, 7633416, 7789993 and 16 more].
- PLCG1 controls production of 1D-myo-inositol 1,4,5-trisphosphate [PMID 1319997, 1708307, 2558572, 3144974, 7486687, 8050374 and 34 more]; diglyceride [PMID 1644792, 2167438, 7486687, 7607669, 7612006, 7612269 and 31 more].
- PLCG2 controls production of 1D-myo-inositol 1,4,5-trisphosphate [PMID 1319997, 1708307, 2558572, 3144974, 8125934, 8316840 and 28 more]; diglyceride [PMID 1334462, 1644792, 2167438, 2196173, 7607669, 7612006 and 31 more].
- SOS1 controls production of 1D-myo-inositol 1,4,5-trisphosphate; diglyceride [PMID 7612269, 8034732, 11048639, 11118617, 11395409].
- SOS2 controls production of 1D-myo-inositol 1,4,5-trisphosphate, diglyceride.
- Each of ITPR1, ITPR2, ITPR3 controls transport of the chemical calcium(2+) [PMID 1693919, 11413485, 12471263, 15545263, 16920709, 17429043 and 5 more].
- Each of TRPC1, TRPC4, TRPC5 controls transport of the chemical calcium(2+) [PMID 1309948, 2457808, 2844759, 5961668, 6218823, 8107964 and 49 more].
- Each of TRPC6, TRPC7 controls transport of the chemical calcium(2+) [PMID 1309948, 2457808, 2844759, 5961668, 6218823, 8107964 and 53 more].
- Found in complexes with one another: BLNK, BTK, GRB2, PLCG2, SOS1 [PMID 8112292, 9489702, 9716598, 10469124, 11071869, 11377828 and 7 more].
- Found in complexes with one another: BTK, CD79A, CD79B, LYN, SYK [PMID 12461567].
- Found in complexes with one another: BLNK, BTK, GRB2, PLCG2, SOS2 [PMID 11377828, 15220003, 15689573, 16621671, 16998536, 17097148 and 1 more].
- Found in complexes with one another: CD19, LYN, PIK3CA.
- Found in complexes with one another: CD19, LYN, PIK3CB.
- Found in complexes with one another: CD19, LYN, PIK3CD.
- Found in complexes with one another: CD19, LYN, PIK3CG.
- Found in complexes with one another: BLNK, VAV1.
- Found in complexes with one another: BLNK, VAV2.
- Found in complexes with one another: BLNK, VAV3.
- Found in complexes with one another: ARAF, HRAS, MAP2K1 [PMID 17097148].
- Found in complexes with one another: ARAF, MAP2K2, NRAS [PMID 17097148].
- Found in complexes with one another: HRAS, MAP2K2, RAF1 [PMID 9253109, 16364920, 17097148, 28177880].
- Found in complexes with one another: MAP2K1, NRAS, RAF1 [PMID 9253109, 17097148, 17979178, 18332145].
- Found in complexes with one another: CD22, PTPN6.
- Found in complexes with one another: FOS, JUN [PMID 7816143, 8628277, 9334186, 9443941, 9510247, 9732876 and 8 more].

Genes (69): ARAF, BLNK, BTK, CALM1, CD19, CD22, CD79A, CD79B, CHUK, FOS, GRB2, HRAS, IKBKB, ITPR1, ITPR2, ITPR3, JUN, LYN, MAP2K1, MAP2K2, MAP3K2, MAP3K3, MAPK1, MAPK10, MAPK11, MAPK12, MAPK13, MAPK14, MAPK3, MAPK8, MAPK9, NFKBIA, NFKBIL1, NRAS, PIK3CA, PIK3CB, PIK3CD, PIK3CG, PLCB1, PLCB2, PLCB3, PLCB4, PLCD1, PLCD4, PLCE1, PLCG1, PLCG2, PLCL1, PLCZ1, PPP3CA, PPP3CB, PRKCB, PRKCD, PTPN6, PTPRC, RAC1, RAC2, RAF1, SOS1, SOS2, SYK, TRPC1, TRPC4, TRPC5, TRPC6, TRPC7, VAV1, VAV2, VAV3
Small molecules (5): 1-phosphatidyl-1D-myo-inositol 4,5-bisphosphate; 1D-myo-inositol 1,4,5-trisphosphate; GTP(4-); calcium(2+); diglyceride

Pathway: B cell activation